EC 3.2.1.41, pullulanase (SABIO-RK enzyme)
Other names: pullulan 6-alpha-glucanohydrolase; limit dextrinase (erroneous); amylopectin 6-glucanohydrolase; bacterial debranching enzyme; debranching enzyme; alpha-dextrin endo-1,6-alpha-glucosidase; R-enzyme; pullulan alpha-1,6-glucanohydrolase
Class: Hydrolases > Glycosidases > Hydrolysing O-glycosyl compounds

Reactions measured:
- H2O + Pullulan <-> n Maltotriose